Curated chemical-gene interactions, Comparative Toxicogenomics Database
Organism: Danio rerio

The compound results in decreased expression of mRNA:
- gata5, hand2, has2, myh6, myh7, myl7, nkx2-5 (PMID 24853142)

Effects on cell and tissue processes:
- the compound affects embryo development, in Embryo, Nonmammalian (PMID 24853142)
- the compound affects embryonic heart tube development, in Embryo, Nonmammalian (PMID 24853142)

Compound: pirarubicin (MeSH C027260)
